Candidate Homo sapiens genes, from OCR of the figure and alias matching: TLR2, TLR4, TRAF6, MYD88, NFKB1, IRAK2, IRAK1, IRAK4, NLRP3, IFNR

Caption: Possible mechanisms of NLRP3-inflammasome activation in podocytes and mononuclear phagocytes (A) and mononuclear phagocytes (B). (A): DAMPs and pro-inflammatory cytokines can activate the NLRP3 inflammasome via the NFκ-B signaling pathway. The increasing of NLRP3 transcriptions by NFκ-B induces the NLRP3-inflammasome activation. The NLRP3 inflammasome cleaves pro-IL-1β and pro-IL-18 by caspase 1. These cytokines may cause kidney damage through an induction of inflammation and polarization of Th17 cells. IL-18 can also induce the formation of NETs by neutrophils, increasing stimuli by DAMPS. (B): A second signal provided by K+ efflux and Ca2+ flux mediated by P2X7 receptor induces Ros formation, enabling NLRP3-inflammasome activation. Similarly, necrosis and fibrosis promoted by NLRP3-inflammasome activation induce Ros formation through RIP3. These mechanisms together with the formation of TGF-β appear to contribute to kidney damage in LN. NLRP3: NLR pyrin domain-containing-3; TLR: Toll-like receptor; Myd88: Myeloid differentiation factor 88; TRAF-6: TNF receptor-associated factor 6; DAMPs: Damage-associated molecular patterns; IRAK-1: Interleukin 1 receptor-associated kinase 1; IRAK-4: Interleukin 1 receptor-associated kinase 4; NFκ-B: Nuclear factor kappa B; IL: Interleukin; Th: T helper; NETs: Neutrophil extracellular traps; K+: Potassium ions; Ca2+: Calcium ions; P2X7R: P2X7.
Paper: The Role of NLRP3 Inflammasome in Lupus Nephritis. Camila Barbosa Oliveira, et al. Int J Mol Sci. 2021 Nov;22(22):12476. PMC8625721, F1
Pathway figure: NLRP3 Inflammasome in Lupus Nephritis
